Organism: Haemophilus influenzae (strain ATCC 51907 / DSM 11121 / KW20 / Rd)

Sub-pathway: prephenate from chorismate
Step 1 of 1: Bifunctional chorismate mutase/prephenate dehydratase, gene pheA (HI_1145), UniProt P43900, EC 5.4.99.5, 4.2.1.51
  chorismate = prephenate [RHEA:13897]
  prephenate + H(+) = 3-phenylpyruvate + CO2 + H2O [RHEA:21648]
  Location: Cytoplasm
  Function: Catalyzes the Claisen rearrangement of chorismate to prephenate and the decarboxylation/dehydration of prephenate to phenylpyruvate.
  Evidence for the pathway: by similarity
Step 1 of 1: T-protein, gene tyrA (HI_1290), UniProt P43902, EC 5.4.99.5, 1.3.1.12
  chorismate = prephenate [RHEA:13897]
  prephenate + NAD(+) = 3-(4-hydroxyphenyl)pyruvate + CO2 + NADH [RHEA:13869]
  Location: Cytoplasm

Pathway: prephenate biosynthesis (metabolic intermediate biosynthesis) in Haemophilus influenzae (strain ATCC 51907 / DSM 11121 / KW20 / Rd).
